NCOR2 complex

Organism: Homo sapiens

Subunits:
Histone deacetylase 1 (HDAC1, UniProt Q13547), EC 3.5.1.98. Responsible for the deacetylation of lysine residues on the N-terminal part of the core histones (H2A, H2B, H3 and H4). Histone deacetylation gives a tag for epigenetic repression and plays an important role in transcriptional regulation, cell cycle progression and developmental events. Histone deacetylases act via the formation of large multiprotein complexes. Deacetylates SP proteins, SP1 and SP3, and regulates their function. Component of the BRG1-RB1-HDAC1 complex, which negatively regulates the CREST-mediated transcription in resting neurons. Upon calcium stimulation, HDAC1 is released from the complex and CREBBP is recruited, which facilitates transcriptional activation. Deacetylates TSHZ3 and regulates its transcriptional repressor activity. Deacetylates 'Lys-310' in RELA and thereby inhibits the transcriptional activity of NF-kappa-B. Deacetylates NR1D2 and abrogates the effect of KAT5-mediated relieving of NR1D2 transcription repression activity. Component of a RCOR/GFI/KDM1A/HDAC complex that suppresses, via histone deacetylase (HDAC) recruitment, a number of genes implicated in multilineage blood cell development. Involved in CIART-mediated transcriptional repression of the circadian transcriptional activator: CLOCK-ARNTL/BMAL1 heterodimer. Required for the transcriptional repression of circadian target genes, such as PER1, mediated by the large PER complex or CRY1 through histone deacetylation.
Histone deacetylase 2 (HDAC2, UniProt Q92769), EC 3.5.1.98. Forms transcriptional repressor complexes by associating with MAD, SIN3, YY1 and N-COR. Interacts in the late S-phase of DNA-replication with DNMT1 in the other transcriptional repressor complex composed of DNMT1, DMAP1, PCNA, CAF1. Deacetylates TSHZ3 and regulates its transcriptional repressor activity
Histone deacetylase 3 (HDAC3, UniProt O15379), EC 3.5.1.98. Responsible for the deacetylation of lysine residues on the N-terminal part of the core histones (H2A, H2B, H3 and H4). Histone deacetylation gives a tag for epigenetic repression and plays an important role in transcriptional regulation, cell cycle progression and developmental events. Histone deacetylases act via the formation of large multiprotein complexes. Probably participates in the regulation of transcription through its binding to the zinc-finger transcription factor YY1; increases YY1 repression activity. Required to repress transcription of the POU1F1 transcription factor
Nuclear receptor corepressor 1 (NCOR1, UniProt O75376). Mediates transcriptional repression by certain nuclear receptors. Part of a complex which promotes histone deacetylation and the formation of repressive chromatin structures which may impede the access of basal transcription factors. Participates in the transcriptional repressor activity produced by BCL6.
Nuclear receptor corepressor 2 (NCOR2, UniProt Q9Y618). Mediates the transcriptional repression activity of some nuclear receptors by promoting chromatin condensation, thus preventing access of the basal transcription. Isoform 1 and isoform 5 have different affinities for different nuclear receptors
Histone deacetylase complex subunit SAP30 (SAP30, UniProt O75446). Involved in the functional recruitment of the Sin3-histone deacetylase complex (HDAC) to a specific subset of N-CoR corepressor complexes. Capable of transcription repression by N-CoR. Active in deacetylating core histone octamers (when in a complex) but inactive in deacetylating nucleosomal histones.
Paired amphipathic helix protein Sin3a (SIN3A, UniProt Q96ST3). Acts as a transcriptional repressor. Corepressor for REST. Interacts with MXI1 to repress MYC responsive genes and antagonize MYC oncogenic activities. Also interacts with MXD1-MAX heterodimers to repress transcription by tethering SIN3A to DNA. Acts cooperatively with OGT to repress transcription in parallel with histone deacetylation. Involved in he control of the circadian rhythms. Required for the transcriptional repression of circadian target genes, such as PER1, mediated by the large PER complex through histone deacetylation.